Agent Orange
Mus musculus, Comparative Toxicogenomics Database, MeSH D000075182

Effects on cell and tissue processes:
- Agent Orange results in decreased cytoplasmic microtubule organization, in 3T3 Cells (PMID 3806697)
